Organism: Homo sapiens
Source: miRTarBase
Content: experimentally tested microRNA to target interactions; genes are those of the organism named

Repressed targets with strong evidence (46):
- ITGB1 (integrin subunit beta 1): Immunofluorescence, Luciferase reporter assay, Western blot (site UCUUGUCAGCUAAGGUCAC); PMID 26506238
- ALCAM (activated leukocyte cell adhesion molecule): Immunohistochemistry, Luciferase reporter assay, Microarray, qRT-PCR, Western blot; Luciferase reporter assay, Western blotting, qRT-PCR, Flow cytometry (site UGGCAGCCAUGAUAAUAGGUCAU); PMID 21119604, 38717494
- MAD2L1 (mitotic arrest deficient 2 like 1): Luciferase reporter assay, qRT-PCR, Western blot, Reporter assay;Western blot;Microarray;Other; PMID 19074876
- ARHGAP19 (Rho GTPase activating protein 19): Microarray, luciferasereporterassay, westernblotting, qrt-pcr (site GCUUUAGGGGUUUUAUAGGUCAU); PMID 33407571
- AKT1 (AKT serine/threonine kinase 1): Western blot; PMID 26351877
- APC (APC regulator of Wnt signaling pathway): Microarray, luciferasereporterassay, westernblotting, qrt-pcr; PMID 32091625
- SERPINE1 (serpin family E member 1): Luciferase reporter assay, qRT-PCR, Western blot; PMID 27216198
- ESR1 (estrogen receptor 1): Luciferase reporter assay, qRT-PCR, Western blot; PMID 27304060
- BCL2 (BCL2 apoptosis regulator): Luciferase reporter assay, qRT-PCR, Reporter assay;Microarray;Other; qRT-PCR, Western blot; PMID 19074876, 26550150
- ALX1 (ALX homeobox 1): Luciferase reporter assay, Western blotting, qRT-PCR (site GTGGAATTGCTAAAGGTCAAG); PMID 34104082
- DLG5 (discs large MAGUK scaffold protein 5): Luciferase reporter assay, qRT-PCR, Reporter assay;Microarray;Other; PMID 19074876
- CD47 (CD47 molecule): Immunofluorescence, Luciferase reporter assay, Western blot; PMID 26506238
- NID1 (nidogen 1): Luciferase reporter assay, qRT-PCR, Western blot; PMID 25857602
- BMI1 (BMI1 proto-oncogene, polycomb ring finger): Immunohistochemistry, Microarray, qRT-PCR, Western blot; PMID 26717043
- SMARCB1 (SWI/SNF related BAF chromatin remodeling complex subunit B1): Luciferase reporter assay, qRT-PCR, Reporter assay;Microarray;Other; PMID 19074876
- MCM10 (minichromosome maintenance 10 replication initiation factor): Luciferase reporter assay, qRT-PCR, Reporter assay;Microarray;Other; PMID 19074876
- ERCC3 (ERCC excision repair 3, TFIIH core complex helicase subunit): Luciferase reporter assay, qRT-PCR, Reporter assay;Microarray;Other; Luciferase reporter assay, qRT-PCR, Western blot (site UUGGCUGUGCCUUCAUAGGUCAU); PMID 19074876, 21672525
- ERCC4 (ERCC excision repair 4, endonuclease catalytic subunit): Luciferase reporter assay, qRT-PCR, Western blot (site CCUUGCCAGACAUCAUAGGUCAU); PMID 21672525
- ATP1B1 (ATPase Na+/K+ transporting subunit beta 1): Luciferase reporter assay; PMID 23221637
- CAV1 (caveolin 1): Luciferase reporter assay, qRT-PCR, Western blot; PMID 24623846
- HRH1 (histamine receptor H1): Luciferase reporter assay, qRT-PCR, Reporter assay;Microarray;Other; PMID 19074876
- TRAPPC2B (trafficking protein particle complex subunit 2B): Luciferase reporter assay; Luciferase reporter assay, Other; PMID 18835392
- KIF20B (kinesin family member 20B): Luciferase reporter assay, qRT-PCR, Reporter assay;Microarray; PMID 19074876
- LMNB2 (lamin B2): Luciferase reporter assay, qRT-PCR, Western blot, Reporter assay;Western blot;Microarray;Other; PMID 19074876
- DHFR (dihydrofolate reductase): Luciferase reporter assay, Western blot (site AGCAGUGUAUUUGCUAGGUCAU); PMID 26506238
- H3-3A (H3.3 histone A): Luciferase reporter assay, Microarray, qRT-PCR; PMID 28217257
- CDC7 (cell division cycle 7): Luciferase reporter assay, qRT-PCR, Western blot, Reporter assay;Western blot;Microarray;Other; PMID 19074876
- DICER1 (dicer 1, ribonuclease III): Luciferase reporter assay, qRT-PCR, Western blot; PMID 24223844
- ITGAV (integrin subunit alpha V): Immunofluorescence, Luciferase reporter assay, Western blot (site ACUUGUAUAAAUUUUAGGUCAA); PMID 26506238
- WNK1 (WNK lysine deficient protein kinase 1): Luciferase reporter assay, Northern blot, qRT-PCR, Western blot (site AACUCUUUCUUAUGAUAGGUCAUUAGUGCUUUAA); PMID 20813867
- PRPF38A (pre-mRNA processing factor 38A): Luciferase reporter assay, qRT-PCR, Reporter assay;Microarray;Other; PMID 19074876
- MIS12 (MIS12 kinetochore complex component): Luciferase reporter assay, qRT-PCR, Reporter assay;Microarray;Other; PMID 19074876
- DTL (denticleless E3 ubiquitin protein ligase adapter): Luciferase reporter assay, qRT-PCR, Reporter assay;Microarray;Other; PMID 19074876
- ZEB2 (zinc finger E-box binding homeobox 2): Luciferase reporter assay, Western blotting, qRT-PCR (site AUUCAUUUAAUUUUAGGUCAA); PMID 34880446
- CUL5 (cullin 5): Luciferase reporter assay, qRT-PCR, Western blot, Reporter assay;Western blot;Microarray;Other; PMID 19074876
- SEPTIN10 (septin 10): Luciferase reporter assay, qRT-PCR, Microarray, Reporter assay;Microarray;Other; PMID 19074876
- NOB1 (NIN1 (RPN12) binding protein 1 homolog): Luciferase reporter assay, qRT-PCR, Western blot (site AAUUUUUGCUGCUUAGGUCAU, AAUUUUUGCUGCUUAGGCACU); Microarray, luciferasereporterassay, westernblotting, qrt-pcr; PMID 26743688, 32648274
- PIM1 (Pim-1 proto-oncogene, serine/threonine kinase): Luciferase reporter assay, qRT-PCR, Reporter assay;Microarray;Other; PMID 19074876
- RACGAP1 (Rac GTPase activating protein 1): Luciferase reporter assay, qRT-PCR, Microarray, Reporter assay;Microarray;Other; PMID 19074876
- RB1 (RB transcriptional corepressor 1): Immunoblot, Luciferase reporter assay, qRT-PCR, Western blot (site AUCAGUUAGUUUUUAGGUCAA); Luciferase reporter assay, qRT-PCR, Western blot (site AUCAGUUAGUUUUUAGGUCAA); Luciferase reporter assay, Immunoprecipitaion (IP), CLIP-seq, Flow cytometry (site AAAUCAGUUAGUUUUUAGGUCAA); PMID 21511813, 24012720, 35969010
- SCN5A (sodium voltage-gated channel alpha subunit 5): Luciferase reporter assay, qRT-PCR, Western blot (site cuguguuuucacgcagguca, cuguguuuucacgcagguua); PMID 26209011
- FNDC3B (fibronectin type III domain containing 3B): Luciferase reporter assay, Western blotting, qRT-PCR (site ACUUUUGUAAUUUUAGGUCAG); PMID 34880446
- XIAP (X-linked inhibitor of apoptosis): qRT-PCR, Luciferase reporter assay, Immunohistochemistry, Western blot (site TAGGTCAA); PMID 25444916
- HOXA10 (homeobox A10): Luciferase reporter assay, qRT-PCR; PMID 19074876
- ITGB3 (integrin subunit beta 3): Immunofluorescence, Luciferase reporter assay, Western blot; PMID 26506238
- ACVR2B (activin A receptor type 2B): Luciferase reporter assay, Western blot (site ACUGCAGGAAUAGUUAGGUCAU, AAGGUCAG); PMID 22431721

Tested and not found to be a functional target (1):
- CDKN1B (cyclin dependent kinase inhibitor 1B): Luciferase reporter assay; PMID 17627278

Weak evidence from CLASH, PMID 23622248 (3):
BRWD1 KIAA1671 RCC2

Weak evidence from HITS-CLIP, PMID 19536157 (2):
PHF12 LCN10

Weak evidence from HITS-CLIP, PMID 23313552 (2):
IL6R KMT2A

Weak evidence from HITS-CLIP, PMID 23824327 (9):
NEK9, ORC4, AS3MT, NOL9, YME1L1, CHCHD5, ZBTB8B, KCNC3, BLOC1S6

Weak evidence from HITS-CLIP, PMID 27418678 (2):
SSTR2, PSMB5

Weak evidence from Microarray, PMID 16822819 (47):
ABCA8, ABCC3, ABCG2, AKAP9, ATP10D, ATXN7, B3GALNT1, BARD1, BRD3, C1D, CADM1, CD164, CLIC1, CUL3, DDOST, DDX3X, E2F5, EGR1, ENOSF1, ENTPD3, ERLIN2, GOLGA6A, GRIA1, HSP90B1, KIDINS220,
LOXL2, MAP3K1, MSN, ODC1, PANX1, PDE2A, PERP, PIK3R4, PTP4A3, RAB2A, RABGAP1, RANBP3, RBL2, RRM1, SEMA4D, SETD4, SLC75A1, SPARC, STX7, TFG, WDR44, XPA

Weak evidence from Microarray, PMID 19074876 (845):
AASDHPPT, ABCB10, ACADSB, ACSF3, ACSL1, ACTR1B, ACTR2, ACVR2A, ADGRG6, AFAP1L1, AGL, AGO2, AGPAT5, AHSA2P, AKAP11, AKAP7, ALDH5A1, ALDH9A1, ALG10, ALG10B, AMMECR1, ANAPC10, ANAPC15, ANG, ANKRD13A,
ANKRD6, ANLN, ANO6, AP1S2, AP3M2, APOLD1, APPL1, ARFGEF1, ARHGAP11A, ARHGAP29, ARHGEF10, ARHGEF26, ARHGEF40, ARL2BP, ARL4C, ASPH, ASPM, ASRGL1, ATAD1, ATAD2, ATAD5, ATF1, ATG10, ATG4A, ATP5MG,
ATP6V1G1, ATRNL1, B3GNT5, B4GALT6, BBOF1, BBS7, BCL2L13, BCOR, BCORL1, BGLAP, BICD1, BICRAL, BIVM, BLM, BLTP3A, BMAL2, BMP2K, BMPR2, BORA, BRCA1, BRCA2, BRIP1, BTC, BTF3L4, BTNL9,
BUB1B, C16orf46, C17orf58, C18orf54, C1orf198, C1orf53, C1QTNF3, C21orf91, C5orf34, C6orf62, C9orf163, CA13, CA8, CAB39L, CADPS2, CAMK4, CASP7, CCDC121, CCDC14, CCDC15, CCDC150, CCDC174, CCDC18, CCDC47, CCL3L1,
CCNE1, CCNO, CCNY, CCSAP, CCZ1, CCZ1B, CD83, CDC14A, CDC20, CDC25A, CDC50A, CDCA4, CDK14, CDKN2A, CDKN2D, CDKN3, CDON, CEMIP2, CENPA, CENPE, CENPF, CENPI, CENPK, CEP128, CEP19,
CEP295, CEP43, CEP55, CEP78, CERS6, CFL2, CGNL1, CHD7, CHDH, CHM, CHML, CHPT1, CHST12, CHSY3, CIB2, CILK1, CIT, CKAP2L, CKAP4, CKLF, CLIP4, CLK1, CLK4, CLN6, CLSPN,
CLSTN1, CLVS1, CMPK1, CMPK2, CMTM6, CNEP1R1, CNTNAP3, COBLL1, COCH, COPS7A, COQ3, CORO2B, CPSF6, CREBL2, CREBZF, CRK, CRLF3, CSGALNACT2, CTCF, CTH, CTNNBIP1, CTPS2, CUZD1, CYP24A1, CYP4V2,
DBF4B, DBT, DCBLD2, DCP1A, DDHD1, DDX50, DEAF1, DEGS1, DEK, DENND1A, DEPDC1, DGCR11, DHCR24, DHFR2, DIMT1, DIS3L, DLGAP5, DNAJB4, DNAJB5, DNAJB9, DNAJC19, DNAJC3, DNAL1, DSN1, DST,
DSTYK, DUSP16, DYRK1A, E2F8, EAF1, EAF2, ECT2, EDRF1, EEA1, EEF1A2, EFCAB11, EFNB2, EHBP1L1, EIF2AK3, ELL2, ELOA, ELOVL1, ELOVL5, EMB, EMC1, EMC7, EME1, EML1, ENC1, ENDOD1,
ENPP4, ENTPD7, ENTREP1, EOGT, EPDR1, EPM2A, EPM2AIP1, EPS8, ERCC6L, ERFE, ERICH5, ERMP1, ESCO2, EXTL2, FAAP20, FADS1, FAIM, FAM110C, FAM111B, FAM120AOS, FAM171B, FAM199X, FAM20B, FAM222A, FAM241A,
FAM241B, FANCI, FANCM, FAXC, FBN1, FBXO25, FBXO3, FBXO31, FBXO36, FBXO4, FBXO5, FBXW2, FEN1, FERMT1, FGF2, FHDC1, FIRRM, FKBP15, FLVCR1, FNBP1, FOS, FOXA1, FUBP1, FZD1, FZD4,
FZD7, G2E3, GAB2, GABPB2, GALNT12, GAREM2, GARIN5A, GAS2L3, GATAD1, GATB, GATM, GCH1, GEN1, GID8, GINM1, GLCCI1, GNRH1, GPC4, GPR137C, GPR180, GPR19, GPR37, GPSM2, GRHL1, GRK3,
GULP1, HACD3, HADH, HAS3, HASPIN, HAUS3, HBEGF, HCN3, HCN4, HERC2, HES6, HESX1, HIBADH, HINT3, HJURP, HMGCS1, HMMR, HNF1B, HOOK3, HOXA13, HOXB9, HS3ST3B1, HSPA2, HSPBAP1, HYCC1,
HYCC2, HYLS1, ICAM3, ID1, ID2, IDI1, IFNLR1, IFRD1, IGDCC4, IGF1R, IL15, IL17RB, IL1R1, IL1RAP, IL6ST, IL7, IMPA1, INIP, INPP5F, INSIG1, IQCC, IQGAP1, IRAK1, IRAK4, IRX4,
JADE1, KAT2B, KBTBD11, KCNMB4, KCNS3, KCTD12, KCTD15, KDM1B, KDM4D, KHDRBS3, KIAA1143, KIAA1958, KIF14, KIF15, KIF18A, KIF20A, KIF23, KIF24, KIF5B, KIF5C, KLF10, KLHL15, KLHL23, KLHL42, KLHL8,
KNL1, KPNA5, KRT18P8, L2HGDH, LAMTOR5, LARP1B, LARS1, LEAP2, LEPROTL1, LGMN, LHFPL6, LIMCH1, LIMS1, LIN9, LIPA, LMAN1, LMLN, LMNB1, LRIG1, LRP8, LRRC58, LRRC8C, LRRCC1, LRRFIP1, LRRFIP2,
LSM14B, LYPD6, LYRM7, LYSMD3, MACF1, MACIR, MAN2A2, MANF, MAP1LC3B, MAP6D1, MAPK9, MBNL3, MCAM, MCM3, MCM6, MCM9, MDM4, MED22, MEIS2, MELTF, METTL9, MEX3B, MIB1, MINDY2, MIPOL1,
MIS18BP1, MKI67, MMAB, MMP20, MNS1, MOAP1, MOSMO, MPZL1, MRPL13, MRPL43, MRPL50, MRTFB, MSH6, MSRB3, MT1F, MT1X, MTDH, MTERF3, MTMR12, MTRFR, MTSS1, MXI1, MYB, N4BP2, NAA20,
NAA50, NAB1, NBN, NCAPH, NCBP1, NCEH1, NCOA3, NDE1, NDFIP2, NEDD1, NEIL3, NEK1, NEMP1, NFIB, NFKBIZ, NFYA, NHLRC3, NHSL1, NIN, NIPA1, NIPAL1, NKRF, NKX3-1, NLK, NMI,
NMU, NOD2, NOXO1, NPHP3, NPNT, NPTXR, NREP, NRG4, NSD2, NSD3, NSF, NT5M, NUCB2, NUCKS1, NUDT15, NUF2, NUFIP1, OBI1, OGFRL1, OPA1, ORC1, OSBPL10, OSBPL6, OSBPL8, OTUB2,
OTUD1, OTUD3, OVOL1, PABPC4, PAFAH1B1, PAK6, PALS1, PARM1, PARN, PARP16, PASK, PAWR, PCDH7, PCGF5, PCOLCE2, PCSK9, PDLIM3, PGAP4, PGM3, PHC2, PHF10, PHF19, PHF6, PHTF1, PHTF2,
PIF1, PIGX, PIP4K2B, PITPNB, PITPNC1, PKP4, PLAGL2, PLAU, PLCE1, PLEKHF2, PLEKHG2, PLK4, PLOD1, PLS3, PODXL, POFUT4, POGLUT3, POLA2, POLQ, POU2F1, PPARG, PPAT, PPM1A, PPP1CA, PPP1CB,
PPP1R12A, PPP1R26, PPP2R2D, PPP2R3B, PRADC1, PRDM4, PRICKLE1, PRIM1, PRIMPOL, PRKAA2, PRKAR1A, PRKD3, PRNP, PRPS2, PRRC1, PRRG4, PRSS23, PSMC3IP, PSMD6, PSRC1, PTBP2, PTGR3, PTPRE, PTS, PURA,
PXDC1, PXDN, RAB11FIP2, RAB1A, RAB23, RAB27A, RAB3B, RAB40B, RAB6C, RAB8B, RAD1, RAD21, RAD51, RAD54B, RADIL, RADX, RAP1GAP, RASSF8, RBP7, RCBTB2, RDM1, RECQL, REEP1, RET, REXO5,
RFC4, RFLNB, RFWD3, RHOBTB3, RIC8B, RIMKLA, RMI1, RNASE4, RNASEL, RNF141, RNF26, RNF6, RNFT1, RNPC3, ROPN1L, RP9P, RPAP2, RPAP3, RPGRIP1L, RPS6KB1, RSBN1, RSBN1L, RSRC1, RTKN2, RUFY3,
SACK1D, SAMD13, SAMD3, SAMHD1, SANBR, SAP30, SARAF, SASS6, SATB2, SAYSD1, SBDSP1, SCD, SCMH1, SCRN3, SEC23B, SEC24D, SEC63, SENP1, SERAC1, SERTAD4, SFR1, SGCB, SGMS2, SGO2, SGPP1,
SH2B3, SH3BP4, SIRT1, SKA1, SLC16A14, SLC16A6, SLC16A7, SLC19A2, SLC1A4, SLC25A30, SLC25A40, SLC25A51, SLC26A2, SLC35B4, SLC35F3, SLC35G1, SLC39A1, SLC39A8, SLC39A9, SLC46A3, SLC48A1, SLC68A1, SLC71A2, SLC7A11, SLC7A2,
SLC9A5, SLCO3A1, SLF1, SLF2, SMARCA2, SMC2, SMC4, SNRPD1, SNX10, SNX13, SOAT1, SOWAHC, SP4, SPAG9, SPATA13, SPCS3, SPIN4, SPRY4, SPTBN1, SRD5A1, SS18, ST3GAL6, STAM, STAMBPL1, STIL,
STK17B, STK3, STOX2, STXBP4, SYNCRIP, SYNGR1, TAF9B, TARDBP, TBC1D22B, TBC1D31, TBL1X, TCAM1P, TCF7, TCFL5, TCHP, TDG, TDP1, TENT4A, TENT4B, TEX30, TFCP2L1, THBD, THEM6, THOP1, TICAM2,
TICRR, TIFA, TJP2, TLCD5, TMC3, TMED10, TMEFF1, TMEM106A, TMEM164, TMEM169, TMEM17, TMEM200A, TMPO, TMTC2, TMTC3, TMTC4, TNFSF13, TNFSF13B, TOP1, TOP1P2, TOPBP1, TOR1AIP1, TOR1B, TOR3A, TPGS2,
TPM4, TRAF3IP3, TRAIP, TRIB3, TRIM23, TRIM59, TRIM68, TRIP13, TROAP, TRPC1, TRPV1, TSLIG2, TTF2, TTK, TTPA, TUBGCP3, UACA, UBASH3B, UBE2D1, UBE2D2, UBE2V2, UBE2W, UBIAD1, UBL3, UCK1,
UGT8, UNG, UPP1, UQCRC2, USP1, USP12, USP14, USP18, USP34, USP45, USP54, UVRAG, VANGL1, VASH2, VGLL3, VPS13C, VXN, WDCP, WDR47, WDR76, WNT3, WWC2, WWC3, XK, XPO1,
ZBTB10, ZBTB14, ZBTB18, ZBTB33, ZBTB34, ZBTB6, ZC3H12C, ZDHHC2, ZDHHC23, ZFP1, ZFP30, ZFYVE28, ZIC5, ZMAT3, ZMYM1, ZMYND11, ZNF114, ZNF165, ZNF184, ZNF200, ZNF215, ZNF226, ZNF230, ZNF248, ZNF267,
ZNF273, ZNF320, ZNF346, ZNF385B, ZNF443, ZNF449, ZNF45, ZNF519, ZNF525, ZNF611, ZNF641, ZNF652, ZNF701, ZNF704, ZNF780A, ZNF823, ZNF85, ZNHIT3, ZSWIM3, ZXDC

Weak evidence from PAR-CLIP, PMID 20371350 (2):
- ATG2A (autophagy related 2A)
- SPRED2 (sprouty related EVH1 domain containing 2)

Weak evidence from PAR-CLIP, PMID 21572407 (1):
SYNM

Weak evidence from PAR-CLIP, PMID 22012620 (4):
- C6orf132 (chromosome 6 open reading frame 132)
- DDX6 (DEAD-box helicase 6)
- GABPB1 (GA binding protein transcription factor subunit beta 1)
- WT1 (WT1 transcription factor)

Weak evidence from PAR-CLIP, PMID 22100165 (11):
- ZNRF3 (zinc and ring finger 3)
- SP8 (Sp8 transcription factor)
- MED21 (mediator complex subunit 21)
- CEP85L (centrosomal protein 85L)
- UBE2K (ubiquitin conjugating enzyme E2 K)
- PNKD (PNKD metallo-beta-lactamase domain containing)
- CAND1 (cullin associated and neddylation dissociated 1)
- DCUN1D5 (defective in cullin neddylation 1 domain containing 5)
- RHCG (Rh family C glycoprotein)
- CRYBG3 (crystallin beta-gamma domain containing 3)
- EML6 (EMAP like 6)

Weak evidence from PAR-CLIP, PMID 22291592 (2):
DUSP18, UBA5

Weak evidence from PAR-CLIP, PMID 23446348 (2):
- CYCS (cytochrome c, somatic)
- FAM182B (family with sequence similarity 182 member B)

Weak evidence from PAR-CLIP, PMID 23592263 (2):
ZNF776, BCL2L11

Weak evidence from PAR-CLIP, PMID 27292025 (4):
- ITGA3 (integrin subunit alpha 3)
- MTMR9 (myotubularin related protein 9)
- NUDT3 (nudix hydrolase 3)
- TTYH2 (tweety family member 2)

Weak evidence from Sequencing, PAR-CLIP, PMID 20371350 (1):
ID4

Weak evidence from Sequencing, PMID 20371350 (10):
EIF2S1, KATNAL1, ZNF263, DDX54, NCBP2, BYSL, LHFPL4, SIX4, TIMCC, PIGM

microRNA: hsa-miR-192-5p
